Polypeptide chain elongation in Zymomonas mobilis subsp. mobilis (strain ATCC 31821 / ZM4 / CP4)

Class: Protein biosynthesis

Member: Elongation factor P, gene efp (ZMO0328), UniProt Q5NQQ2
  Location: Cytoplasm
  Function: Involved in peptide bond synthesis. Stimulates efficient translation and peptide-bond synthesis on native or reconstituted 70S ribosomes in vitro. Probably functions indirectly by altering the affinity of the ribosome for aminoacyl-tRNA, thus increasing their reactivity as acceptors for peptidyl transferase.
  Evidence for the pathway: by sequence model
